Curated chemical-gene interactions, Comparative Toxicogenomics Database
Organism: organism not stated

The compound results in decreased activity of protein:
- MAOA (PMID 29844252)

Compound: alpha-farnesene (MeSH C062672)
